Pathway figure: The second module identified by iMCMC and the corresponding known pathway in the GBM data
Paper: Identification of mutated core cancer modules by integrating somatic mutation, copy number variation, and gene expression data. Junhua Zhang, et al. BMC Syst Biol. 2013;7(Suppl 2):S4-S4. PMC3851989, F2
Candidate Homo sapiens genes, from OCR of the figure and alias matching: CDKN2B, CDK4, TSPAN31
Candidate Mus musculus genes, from OCR of the figure and alias matching: Cdkn2b, Cdk4, Tspan31

Caption: The second module identified by iMCMC and the corresponding known pathway in the GBM data. (A) Red and blue colors in the vertex represent the proportion of gene's coverage and the influence of its mutation status on other genes. Thick gray line shows that gene CDKN2B and the metagene CDK4/TSPAN31 are approximately exclusive (with exclusivity more than 0.90), whereas the dashed green curve represents existence of relative correlation between the expressions of the corresponding pair of genes. It is similar for the following figures. (B) CDK4 is suppressed by CDKN2B in the RB signaling pathway, where the interaction is as reported in [].
